BTF3L4
Organism: Homo sapiens
Identifier: Q96K17
Protein name: Transcription factor BTF3 homolog 4

Regulation collected from pathway and interaction resources:
1. AR (Androgen receptor) regulates transcription of BTF3L4 [HTRIdb; PMID 20610535]
2. E2F4 (Transcription factor E2F4) regulates transcription of BTF3L4 [HTRIdb; PMID 17531812]
3. FOXP3 (Forkhead box protein P3) regulates transcription of BTF3L4 [HTRIdb; PMID 20554955]
4. Binding partners, no direction known: TXLNA [HuRI, IntAct; PMID 25416956, 32296183]

Intercellular roles and location: intracellular